oxalyl-CoA decarboxylase
EC 4.1.1.8
Class: Lyases > Carbon-carbon lyases > Carboxy-lyases
Systematic name: oxalyl-CoA carboxy-lyase (formyl-CoA-forming)
Also called: oxalyl coenzyme A decarboxylase; oxalyl-CoA carboxy-lyase

Reaction
oxalyl-CoA = formyl-CoA + CO2

Reactions in KEGG
Oxalyl-CoA <=> Formyl-CoA + CO2 (R01908)

Substrates
oxalyl-CoA

Products
formyl-CoA; CO2

Pathways
Glyoxylate and dicarboxylate metabolism (map00630)
Metabolic pathways (map01100)

Comment
A thiamine-diphosphate protein.

Orthologs
oxalyl-CoA decarboxylase (oxc, K01577): E. coli oxc

History
EC 4.1.1.8 created 1961

References
QUAYLE JR. CARBON ASSIMILATION BY PSEUDOMONAS OXALATICUS (OX1). 7. DECARBOXYLATION OF OXALYL-COENZYME A TO FORMYL-COENZYME A. Biochem J 89:492-503 (1963) PMID:14101969
